EC 2.8.3.25: bile acid CoA-transferase (BRENDA)
KEGG pathways: Primary bile acid biosynthesis
MetaCyc pathways: bile acid 7alpha-dehydroxylation; bile acid 7beta-dehydroxylation

Protein:
- baiF (P19413); [Clostridium] scindens, [Clostridium] scindens JCM 10418 [Ridlon 2012]

Substrates and products:
- allodeoxycholoyl-CoA + cholate -> allodeoxycholate + choloyl-CoA (100% of the activity with deoxycholoyl-CoA); [Clostridium] scindens, [Clostridium] scindens JCM 10418 [Ridlon 2012]
- deoxycholoyl-CoA + allocholate -> deoxycholate + allocholoyl-CoA (87% of the acitivity with colate); [Clostridium] scindens, [Clostridium] scindens JCM 10418 [Ridlon 2012]
- deoxycholoyl-CoA + cholate -> deoxycholate + choloyl-CoA; [Clostridium] scindens, [Clostridium] scindens JCM 10418 [Ridlon 2012]
- lithocholoyl-CoA + allocholate -> lithocholate + allocholoyl-CoA (100% of the activity with cholate); [Clostridium] scindens, [Clostridium] scindens JCM 10418 [Ridlon 2012]
- lithocholoyl-CoA + chenodeoxycholate -> lithocholate + chenodeoxycholoyl-CoA (91% of the activity with allocholate); [Clostridium] scindens, [Clostridium] scindens JCM 10418 [Ridlon 2012]
- lithocholoyl-CoA + cholate -> lithocholate + choloyl-CoA (92% of the activity with deoxycholoyl-CoA); [Clostridium] scindens [Ridlon 2012]

Cloning:
- expression in Escherichia coli; [Clostridium] scindens [Ridlon 2012]

Names used:
- baiF; [Clostridium] scindens [Ridlon 2012]

References:
[Ridlon 2012] Ridlon, J.; Hylemon, P. Identification and characterization of two bile acid coenzyme A transferases from Clostridium scindens, a bile acid 7alpha-dehydroxylating intestinal bacterium (2012), J. Lipid Res., 53, 66-76.